Reaction: a reduced two electron carrier (MNXM36) + S-1-(4-hydroxyphenyl)-ethanol (MNXM5535) = 4-ethylphenol (MNXM6877) + Acceptor (MNXM8975) + H2O (WATER)
Not balanced or not checked.
Compounds:
- a reduced two electron carrier (MNXM36; metacycM:Donor-H2), H4*, charge 0, SMILES [H][*]([H])([H])[H]
- S-1-(4-hydroxyphenyl)-ethanol (MNXM5535; metacycM:CPD-10597), C8H10O2, charge 0, SMILES C[C@H](O)C1=CC=C(O)C=C1
- 4-ethylphenol (MNXM6877; chebi:49584), C8H10O, charge 0, SMILES CCC1=CC=C(O)C=C1
- Acceptor (MNXM8975; keggC:C00028)
- H2O (WATER; mnx:WATER), H2O, charge 0, SMILES [H]O[H]

The same reaction in each source database:
- MetaCyc: 1-ethyl-4-hydroxybenzene + H2O + an oxidized electron carrier => S-1-(4-hydroxyphenyl)-ethanol + a reduced two electron carrier
- ModelSEED: H2O + p-Ethylphenol + Acceptor = S-1-(4-hydroxyphenyl)-ethanol + Donor-H2

Names: RXN-9831.c
EC numbers: 1.17.99; 1.17.99.-
Source identifiers: MetaCyc RXN-9831, ModelSEED rxn25870
MetaNetX MNXR123016
